Reaction: H2O + Leu-Phe <-> Phenylalanine + Leucine (SABIO-RK)

Lactococcus lactis subsp. cremoris: membrane alanyl aminopeptidase (EC 3.4.11.2), pepN (P0C2T8). Source: A study of the substrate specificity of aminopeptidase N from Lactococcus lactis subsp. cremoris Wg2 (PMID 8579823).
  - Leu-Phe + Leucine + H2O => Phenylalanine; recombinant; pH 7.2, 36 °C; Km(Leu-Phe) 0.00236 M, concentration(Leu-Phe) 0 to 0.001 M, concentration(unknown compound) 6.667e-09 katal l^-1